deoxycalyciphylline B
Homo sapiens, Comparative Toxicogenomics Database, MeSH C482084

Deoxycalyciphylline B results in increased expression of mRNA:
- CYP1A2 (PMID 29902661)

Deoxycalyciphylline B results in decreased expression of mRNA:
- CYP3A7 (PMID 29902661)
